Text mining of the figure suggests these Homo sapiens genes: LINC00210, CTNNB1, NDUFA13, TCF7

Caption: The specific mechanism of lncRNAs and the Wnt/β-catenin pathway in the development of HCC CSCs. Overexpression of linc00210 promotes the expression of β-catenin and the TCF/LEF complex to activate the Wnt/β-catenin pathway. lncTCF7 downregulation could impair the self-renewal ability of TICs in HCC.
Paper: Roles of lncRNAs Mediating Wnt/β-Catenin Signaling in HCC. Yating Xu, et al. Front Oncol. 2022;12:831366. PMC8959654, F2
Pathway figure: LncRNAs Mediating Wnt/Beta-Catenin Signaling in HCC
